Organism: Homo sapiens
Category: Metabolite Pathway / Metabolic

Summary:
Methysergide is a drug that is not metabolized by the human body as determined by current research and biotransformer analysis. Methysergide passes through the liver and is then excreted from the body mainly through the kidney.

Proteins:
Solute carrier organic anion transporter family member 1B1 (SLCO1B1, Q9Y6L6)

Compounds and other labels in the diagram:
Liver; Methysergide

References:
PMID 29126136, PMID 10358072, PMID 10601278, PMID 10644574

Pathway: Methysergide Drug Metabolism (SMP0130921, PW132589)